Possible Homo sapiens genes, matched automatically to the figure's text: MIR300, ROCK2, FOXP2, STAT3, GC, MTMR3, ATG7, MIR3657, ATG13, YAP1

Caption: The role of circRNAs as inducers/inhibitors of autophagy in tumorigenesis and chemotherapy resistance of GC. Dashed lines typically indicate a “possible” or “predicted” pathway or component
Paper: The role of circular RNAs in gastric Cancer: Focusing on autophagy, EMT, and their crosstalk. Seyedeh Zahra Bakhti, et al. Biochem Biophys Rep. 2025 Sep;43(NA). PMC12328788, F2
Pathway figure: CircRNAs as inducers/inhibitors of autophagy in tumorigenesis and chemotherapy resistance of GC
